Neutrophils in chronic inflammatory diseases
Neutrophils in chronic inflammatory diseases. Andrea Herrero-Cervera, et al. Cell Mol Immunol. 2022 Feb;19(2):177-191. PMC8803838, F2

Neutrophil contributions to chronic disease. In obesity-related diseases, adipose tissue is infiltrated by neutrophils, where MPO and NE are released. Neutrophils promote macrophage infiltration through the secretion of IL1β by neutrophil-adipocyte direct interactions via CD11b-ICAM. In NAFLD, neutrophils infiltrate the liver, and ROS production leads to the activation of ASK and p38. The secretion of MPO promotes hepatocyte death and fibrosis, and hepatic NE and PR3 levels increase. miR-223, which is derived from neutrophils, inhibits the NLRP3 inflammasome. NETs lead to increased inflammation by recruiting monocytes/macrophages. These diseases are characterized by insulin resistance and inflammation. The autoimmune disease T1DM is characterized by neutrophil infiltration in the pancreas. β-cells of the islets release CXCL1 and 2, promoting neutrophil recruitment and infiltration. CXCL1 and 2 expression is induced by IL1β, which is secreted by macrophages. Neutrophils release NE and PR3 within the pancreas, increasing their levels. In the context of IBD, neutrophils can act either as beneficial players promoting pathogen clearance and wound healing through IL22 and NETs or as detrimental players enhancing inflammation via PAD4, proteases and ROS secretion. Cigarette smoke, the primary cause of COPD, inhibits apoptotic cell clearance while enhancing cell apoptosis. Chemokines released by alveolar macrophages induce neutrophil recruitment to the lung. NE and NETs trigger the transition of fibroblasts to myofibroblasts, leading to increased fibrosis. In addition, CTSG inhibits the IL22/IL22R pathway, increasing infection propensity. ASK apoptosis signal-regulating kinase, CTSG cathepsin G, CXCL CXC chemokine ligand, ICAM intercellular adhesion molecule, IL: interleukin, MPO myeloperoxidase, NAFLD nonalcoholic fatty liver disease, NE neutrophil elastase, NLRP3 NOD-, LRR- and pyrin domain-containing protein 3, PAD4 peptidyl arginine deiminase 4, ROS reactive oxygen species, T1DM type 1 diabetes mellitus

Text mining of the figure suggests these Homo sapiens genes: ICAM2, CXCL2, CXCL1, IL18, MPO, IL1B, CD177, IL22, NLRP3, COPD, CTSG
